# Methyl (2S)-2-[1-(5-fluoropentyl)-1H-indazole-3-carboxamido]-3-methylbutanoate
KEGG compound C22802
Also called: 5-Fluoro-AMP; 5F-AMB

Properties:
Formula: C19H26FN3O3
Exact mass: 363.1958
Mol weight: 363.43

Classification:
Narcotics and psychotropics in Japan [br08308.html] > Narcotics by Cabinet Order Article 1 (163 substances)

Cross-references:
CAS: 1801552-03-3
PubChem: 497620157
